Organism: Myxococcus xanthus

Member: zeta-carotene-forming phytoene desaturase, gene carA2, UniProt P54979, EC 1.3.99.29
  15-cis-phytoene + 2 A = all-trans-zeta-carotene + 2 AH2 [RHEA:30615] PMID:17662111
  Cofactors: FAD
  Evidence for the pathway: experimental (PMID:17662111)
Member: All-trans-zeta-carotene desaturase, gene carC, UniProt Q02861, EC 1.3.99.26
  all-trans-zeta-carotene + 2 A = all-trans-lycopene + 2 AH2 [RHEA:30619] PMID:17662111
  Cofactors: FAD
  Evidence for the pathway: experimental (PMID:17662111)

Pathway: lycopene biosynthesis (carotenoid biosynthesis) in Myxococcus xanthus.
